Reaction: L-leucine [side 1] + L-lysine [side 2] = L-leucine [side 2] + L-lysine [side 1]
Mass and charge balanced. Transport between compartments.

The same reaction in each source database:
- BiGG: L-Lysine [cytosol] + L-Leucine [extracellular] = L-Leucine [cytosol] + L-Lysine [extracellular]
- VMH: L-lysine [extracellular] + L-leucine [cytosol] => L-lysine [cytosol] + L-leucine [extracellular]

Names: Amino Acid-Polyamine-Organocation (APC)
EC numbers: 2.A.3.8.15
Source identifiers: BiGG r2001, VMH r2001
MetaNetX MNXR105912
